Bradyopsia
KEGG disease H00973
Category: Nervous system disease

Bradyopsia is a condition in which patients show a prolonged response suppression on electroretinogram and have delayed adapting to sudden changes in luminance levels, photophobia, and difficulties seeing moving objects. Visual acuity is normal to moderately reduced in the affected individuals. Recessive mutations have been reported in the genes encoding RGS9 and R9AP that have a critical role in the recovery phase of visual transduction.

## Genes
* (PERRS1) RGS9 (regulator of G protein signaling 9)
* (PERRS2) RGS9BP (regulator of G protein signaling 9 binding protein)

## Pathways
* Phototransduction (hsa04744)

## Classification
* Human diseases in ICD-11 classification > 09 Diseases of the visual system > Impairment of visual functions > 9D7Y  Other specified impairment of visual functions

## Cross-references
* ICD-11: 9D7Y
* MeSH: C564243
* OMIM: 608415

## References
* Hartong DT et al. Six patients with bradyopsia (slow vision): clinical features and course of the disease. Ophthalmology 114:2323-31 (2007) doi:10.1016/j.ophtha.2007.04.057
* Nishiguchi KM et al. Defects in RGS9 or its anchor protein R9AP in patients with slow photoreceptor deactivation. Nature 427:75-8 (2004) PMID:14702087 [PERRS1 PERRS2]
* Michaelides M et al. Novel mutations and electrophysiologic findings in RGS9- and R9AP-associated retinal dysfunction (Bradyopsia). Ophthalmology 117:120-127.e1 (2010) PMID:19818506 [PERRS1 PERRS2]
